Data on one enzyme class from the literature (BRENDA) (part 2 of 15)
Inhibitors (-) in Homo sapiens: N-[2-(2-[[3-bromo-4-(1,3-oxazol-5-yl)phenyl]amino]-1,3-oxazol-5-yl)phenyl]-N-methyl-3-morpholin-4-ylpropanamide (isozyme IMPDH II IC50: 21 nM) [Iwanowicz 2003]; N-[2-(2-[[3-chloro-4-(1,3-oxazol-5-yl)phenyl]amino]-1,3-oxazol-5-yl)phenyl]-3-hydroxy-N-methylpropanamide (isozyme IMPDH II IC50: 48 nM) [Iwanowicz 2003]; N-[2-(2-[[3-ethyl-4-(1,3-oxazol-5-yl)phenyl]amino]-1,3-oxazol-5-yl)phenyl]-3-hydroxy-N-methylpropanamide (isozyme IMPDH II IC50: 310 nM) [Iwanowicz 2003]; N-[2-(2-[[3-ethyl-4-(1,3-oxazol-5-yl)phenyl]amino]-1,3-oxazol-5-yl)phenyl]-N-methyl-3-morpholin-4-ylpropanamide (isozyme IMPDH II IC50: 21 nM) [Iwanowicz 2003]; N-[2-(2-[[3-methoxy-4-(1,3-oxazol-4-yl)phenyl]amino]-1,3-oxazol-5-yl)phenyl]-N-methyl-2-morpholin-4-ylacetamide (isozyme IMPDH II IC50: 91 nM) [Iwanowicz 2003]; N-[2-(2-[[3-methoxy-4-(1,3-oxazol-5-yl)phenyl]amino]-1,3-oxazol-5-yl)phenyl]-N-methyl-3-morpholin-4-ylpropanamide (isozyme IMPDH II IC50: 16 nM) [Iwanowicz 2003]; N-[2-chloro-3-methoxy-4-(1,3-oxazol-5-yl)phenyl]-5-phenyl-1,3-oxazol-2-amine (isozyme IMPDH II IC50: 0.005 mM) [Iwanowicz 2003]; N-[2-chloro-5-methoxy-4-(1,3-oxazol-5-yl)phenyl]-5-phenyl-1,3-oxazol-2-amine (isozyme IMPDH II IC50: 0.0016 mM) [Iwanowicz 2003]; N-[2-fluoro-5-methoxy-4-(1,3-oxazol-5-yl)phenyl]-5-phenyl-1,3-oxazol-2-amine (isozyme IMPDH II IC50: 0.005 mM) [Iwanowicz 2003]; N-[3-bromo-4-(1,3-oxazol-5-yl)phenyl]-N'-tert-butylethanediamide (isozyme IMPDH II IC50: 50 nM) [Iwanowicz 2003]; N-[3-chloro-4-(1,3-oxazol-4-yl)phenyl]-5-phenyl-1,3-oxazol-2-amine (isozyme IMPDH II IC50: 0.005 mM) [Iwanowicz 2003]; N-[3-chloro-4-(1,3-oxazol-5-yl)phenyl]-5-phenyl-1,3-oxazol-2-amine (isozyme IMPDH II IC50: 88 nM) [Iwanowicz 2003]; N-[3-chloro-4-(1,3-oxazol-5-yl)phenyl]-N'-methyl-6-phenyl-1,3,5-triazine-2,4-diamine (isozyme IMPDH II IC50: 340 nM) [Iwanowicz 2003]; N-[3-ethoxy-4-(1,3-oxazol-5-yl)phenyl]-5-phenyl-1,3-oxazol-2-amine (isozyme IMPDH II IC50: 0.010 mM) [Iwanowicz 2003]; N-[3-methoxy-4-(1,3-oxazol-2-yl)phenyl]-5-phenyl-1,3-oxazol-2-amine (isozyme IMPDH II IC50: 190 nM) [Iwanowicz 2003]; N-[3-methoxy-4-(1,3-oxazol-4-yl)phenyl]-5-phenyl-1,3-oxazol-2-amine (isozyme IMPDH II IC50: 57 nM) [Iwanowicz 2003]; N-[3-methoxy-4-(1,3-oxazol-4-yl)phenyl]-N'-methyl-6-phenyl-1,3,5-triazine-2,4-diamine (isozyme IMPDH II IC50: 0.0016 mM) [Iwanowicz 2003]; N-[3-methoxy-4-(1,3-oxazol-5-yl)phenyl]-5-phenyl-1,3-oxazol-2-amine (isozyme IMPDH II IC50: 20 nM) [Iwanowicz 2003]; N-[3-methoxy-4-(1,3-oxazol-5-yl)phenyl]-N'-methyl-6-phenyl-1,3,5-triazine-2,4-diamine (isozyme IMPDH II IC50: 76 nM) [Iwanowicz 2003]
Inhibitors (-) in Homo sapiens: N-[3-methoxy-4-(1H-1,2,4-triazol-1-yl)phenyl]-5-phenyl-1,3-oxazol-2-amine (isozyme IMPDH II IC50: 410 nM) [Iwanowicz 2003]; N-[3-methoxy-4-(2-methyl-1,3-oxazol-5-yl)phenyl]-5-phenyl-1,3-oxazol-2-amine (isozyme IMPDH II IC50: 0.002 mM) [Iwanowicz 2003]; N-[3-methoxy-4-(4-methyl-1,3-oxazol-5-yl)phenyl]-5-phenyl-1,3-oxazol-2-amine (isozyme IMPDH II IC50: 0.005 mM) [Iwanowicz 2003]; N-[3-methyl-4-(1,3-oxazol-4-yl)phenyl]-5-phenyl-1,3-oxazol-2-amine (isozyme IMPDH II IC50: 0.005 mM) [Iwanowicz 2003]; N-[4-(1,3-oxazol-4-yl)phenyl]-5-phenyl-1,3-oxazol-2-amine (isozyme IMPDH II IC50: 0.005 mM) [Iwanowicz 2003]; N-[4-(1,3-oxazol-5-yl)phenyl]-5-phenyl-1,3-oxazol-2-amine (isozyme IMPDH II IC50: 0.005 mM) [Iwanowicz 2003]; N-[4-(2,4-dimethyl-1,3-oxazol-5-yl)phenyl]-5-phenyl-1,3-oxazol-2-amine (isozyme IMPDH II IC50: 0.002 mM) [Iwanowicz 2003]; N-[4-(4-methyl-1,3-oxazol-5-yl)phenyl]-5-phenyl-1,3-oxazol-2-amine (isozyme IMPDH II IC50: 0.005 mM) [Iwanowicz 2003]; VX-497 (key binding interactions for the benzofuranone residue mycophenolic acid and the N-[3-methoxy-4-(5-oxazolyl)phenyl] fragment of VX-497, the benzofuranone ring mycophenolic acid binds in a spatially restricted region of the NAD+ binding site packing with the hypoxanthine ring xanthosine 5'-phosphate, the carbonyl oxygen and hydroxy residues are involved in a hydrogen bond array that involves Gly326, Thr333 and Gln441, the appending methyl substituent of the benzofuranone system, resides in a small hydrophobic pocket defined by the planes of Asn303 amide and Arg322 guanidine, the phenyl oxazole moiety of VX-497 binds in the same region as the benzofuranone ring of mycophenolic acid, forming hydrogen bonds between the oxazole nitrogen and oxygen with Gly326 and possibly Thr333, respectively, the methoxy residue binds in the same pocket as the benzofuranone methyl in mycophenolic acid) [Iwanowicz 2003]; 3-cyanoindole-based inhibitors (synthesis and initial structureactivity relationships of 3-cyanoindole-based inhibitors with isozyme IMPDH II, IC50: 33-420 nM, comparison to other inhibitor structural classes, overview) [Dhar 2003]; BMS-337197 (isozyme IMPDH II IC50: 16 nM) [Dhar 2003]; Mycophenolic acid (isozyme IMPDH II IC50: 15 nM) [Dhar 2003]; VX-148 (isozyme IMPDH II IC50: 6 nM) [Dhar 2003]; VX-497 (isozyme IMPDH II IC50: 11 nM) [Dhar 2003]; 2-(dimethylamino)-7-methoxy-6-(1,3-oxazol-5-yl)quinolin-4(1H)-one (isozyme IMPDH II IC50: 200 nM) [Watterson 2003]; 2-amino-oxazole-cyanoindoles [Watterson 2003]
Inhibitors (-) in Homo sapiens: 2-benzyl-7-methoxy-6-(1,3-oxazol-5-yl)quinolin-4(1H)-one (isozyme IMPDH II IC50: 180 nM) [Watterson 2003]; 2-furan-3-yl-7-methoxy-6-(1,3-oxazol-5-yl)quinolin-4(1H)-one (isozyme IMPDH II IC50: 32 nM) [Watterson 2003]; 2-tert-butyl-7-methoxy-6-(1,3-oxazol-5-yl)quinolin-4(1H)-one (isozyme IMPDH II IC50: 0.01 mM) [Watterson 2003]; 3-phenyl quinolone derivatives (several, isozyme IMPDH II IC50: 5-160 nM, overview) [Watterson 2003]; 7-methoxy-2-(methylamino)-6-(1,3-oxazol-5-yl)quinolin-4(1H)-one (isozyme IMPDH II IC50: 220 nM) [Watterson 2003]; 7-methoxy-2-methyl-6-(1,3-oxazol-5-yl)quinolin-4(1H)-one (isozyme IMPDH II IC50: 110 nM) [Watterson 2003]; 7-methoxy-3-methyl-6-(1,3-oxazol-5-yl)-2-phenylquinolin-4(1H)-one (isozyme IMPDH II IC50: 65 nM) [Watterson 2003]; 7-methoxy-6-(1,3-oxazol-5-yl)-2-(1,3-thiazol-4-yl)quinolin-4(1H)-one (isozyme IMPDH II IC50: 34 nM) [Watterson 2003]; 7-methoxy-6-(1,3-oxazol-5-yl)-2-phenylquinolin-4(1H)-one (isozyme IMPDH II IC50: 8 nM) [Watterson 2003]; 7-methoxy-6-(1,3-oxazol-5-yl)-2-pyridin-2-ylquinolin-4(1H)-one (isozyme IMPDH II IC50: 43 nM) [Watterson 2003]; 7-methoxy-6-(1,3-oxazol-5-yl)-2-pyridin-3-ylquinolin-4(1H)-one (isozyme IMPDH II IC50: 70 nM) [Watterson 2003]; 7-methoxy-6-(1,3-oxazol-5-yl)-2-pyridin-4-ylquinolin-4(1H)-one (isozyme IMPDH II IC50: 46 nM) [Watterson 2003]; 7-methoxy-6-(1,3-oxazol-5-yl)-2-thiophen-2-ylquinolin-4(1H)-one (isozyme IMPDH II IC50: 63 nM) [Watterson 2003]; 7-methoxy-6-(1,3-oxazol-5-yl)-2-thiophen-3-ylquinolin-4(1H)-one (isozyme IMPDH II IC50: 9 nM) [Watterson 2003]; 7-methoxy-6-(1,3-oxazol-5-yl)quinolin-4(1H)-one (isozyme IMPDH II IC50: 300 nM) [Watterson 2003]; BMS-337197 (i.e. BMS-337197) [Watterson 2003]; development and synthesis of inhibitors, determination and analysis of structure-activity relationships of the different inhibitor molecules with isozyme IMPDH II, overview [Watterson 2003]; Mycophenolic acid (potent, uncompetitive, reversible, inhibits both isozymes, prodrug is mycophenolate mofetil, isozyme IMPDH II IC50: 14 nM) [Watterson 2003]; 1-(2,2-dimethylpropanoyl)-7'-methoxy-3'-methyl-6'-(1,3-oxazol-5-yl)-1'H-spiro[pyrrolidine-3,2'-quinazolin]-4'(3'H)-one (IC50: 0.094 mM, isozyme IMPDH II) [Birch 2005]; 1-tert-butyl 5-methyl (3R,5R)-7'-methoxy-3'-methyl-6'-(1,3-oxazol-5-yl)-4'-oxo-3',4'-dihydro-1H,1'H-spiro[pyrrolidine-3,2'-quinazoline]-1,5-dicarboxylate (IC50: 35 nM, isozyme IMPDH II) [Birch 2005]; 1-tert-butyl 5-methyl (3R,5S)-7'-methoxy-3'-methyl-6'-(1,3-oxazol-5-yl)-4'-oxo-3',4'-dihydro-1H,1'H-spiro[pyrrolidine-3,2'-quinazoline]-1,5-dicarboxylate (IC50: 948 nM, isozyme IMPDH II) [Birch 2005]
Inhibitors (-) in Homo sapiens: 1-tert-butyl 5-methyl (3S,5R)-7'-methoxy-3'-methyl-6'-(1,3-oxazol-5-yl)-4'-oxo-3',4'-dihydro-1H,1'H-spiro[pyrrolidine-3,2'-quinazoline]-1,5-dicarboxylate (IC50: 35 nM, isozyme IMPDH II) [Birch 2005]; 1-tert-butyl 5-methyl (3S,5S)-7'-methoxy-3'-methyl-6'-(1,3-oxazol-5-yl)-4'-oxo-3',4'-dihydro-1H,1'H-spiro[pyrrolidine-3,2'-quinazoline]-1,5-dicarboxylate (26% inhibition at 10 micromol, isozyme IMPDH II) [Birch 2005]; 7'-methoxy-3'-methyl-6'-(1,3-oxazol-5-yl)-1'H-spiro[cyclopentane-1,2'-quinazolin]-4'(3'H)-one (IC50: 328 nM, isozyme IMPDH II) [Birch 2005]; 7'-methoxy-3'-methyl-6'-(1,3-oxazol-5-yl)-1-(piperidin-1-ylcarbonyl)-1'H-spiro[pyrrolidine-3,2'-quinazolin]-4'(3'H)-one (IC50: 0.068 mM, isozyme IMPDH II) [Birch 2005]; 7'-methoxy-3'-methyl-6'-(1,3-oxazol-5-yl)-2,3,5,6-tetrahydro-1'H-spiro[pyran-4,2'-quinazolin]-4'(3'H)-one (IC50: 526 nM, isozyme IMPDH II) [Birch 2005]; 7'-methoxy-3'-methyl-6'-(1,3-oxazol-5-yl)-4'-oxo-N-phenyl-3',4'-dihydro-1H,1'H-spiro[pyrrolidine-3,2'-quinazoline]-1-carboxamide (IC50: 0.393 mM, isozyme IMPDH II) [Birch 2005]; 7'-methoxy-3'-methyl-6'-(1,3-oxazol-5-yl)-4,6-dihydro-1'H-spiro[cyclopenta[b]thiophene-5,2'-quinazolin]-4'(3'H)-one (IC50: 96 nM, isozyme IMPDH II) [Birch 2005]; 7'-methoxy-3'-methyl-N,N-bis(1-methylethyl)-6'-(1,3-oxazol-5-yl)-4'-oxo-3',4'-dihydro-1H,1'H-spiro[pyrrolidine-3,2'-quinazoline]-1-carboxamide (IC50: 0.071 mM, isozyme IMPDH II) [Birch 2005]; 7'-methoxy-N,3'-dimethyl-6'-(1,3-oxazol-5-yl)-4'-oxo-N-phenyl-3',4'-dihydro-1H,1'H-spiro[pyrrolidine-3,2'-quinazoline]-1-carboxamide (IC50: 0.064 mM, isozyme IMPDH II) [Birch 2005]; 7-methoxy-2,2,3-trimethyl-6-(1,3-oxazol-5-yl)-2,3-dihydroquinazolin-4(1H)-one (IC50: 192 nM, isozyme IMPDH II) [Birch 2005]; 7-methoxy-2,2-dimethyl-6-(1,3-oxazol-5-yl)-3-(2-pyridin-4-ylethyl)-2,3-dihydroquinazolin-4(1H)-one (IC50: 300 nM, isozyme IMPDH II) [Birch 2005]; 7-methoxy-2,3-dimethyl-6-(1,3-oxazol-5-yl)-2-[(E)-2-phenylethenyl]-2,3-dihydroquinazolin-4(1H)-one (IC50: 49 nM, isozyme IMPDH II) [Birch 2005]; 7-methoxy-3-methyl-6-(1,3-oxazol-5-yl)quinazoline-2,4(1H,3H)-dione (IC50: 104 nM, isozyme IMPDH II) [Birch 2005]; ethyl 7'-methoxy-3'-methyl-6'-(1,3-oxazol-5-yl)-4'-oxo-3',4'-dihydro-1H,1'H-spiro[pyrrolidine-3,2'-quinazoline]-1-carboxylate (IC50: 0.08 mM, isozyme IMPDH II) [Birch 2005]; N,7'-dimethoxy-N,3'-dimethyl-6'-(1,3-oxazol-5-yl)-4'-oxo-3',4'-dihydro-1H,1'H-spiro[pyrrolidine-3,2'-quinazoline]-1-carboxamide (IC50: 0.079 mM, isozyme IMPDH II) [Birch 2005]
Inhibitors (-) in Homo sapiens: N,N-diethyl-7'-methoxy-3'-methyl-6'-(1,3-oxazol-5-yl)-4'-oxo-3',4'-dihydro-1H,1'H-spiro[pyrrolidine-3,2'-quinazoline]-1-carboxamide (IC50: 0.045 mM, isozyme IMPDH II) [Birch 2005]; N-(2,4-difluorophenyl)-7'-methoxy-N,3'-dimethyl-6'-(1,3-oxazol-5-yl)-4'-oxo-3',4'-dihydro-1H,1'H-spiro[pyrrolidine-3,2'-quinazoline]-1-carboxamide (IC50: 0.051 mM, isozyme IMPDH II) [Birch 2005]; N-ethyl-7'-methoxy-3'-methyl-6'-(1,3-oxazol-5-yl)-4'-oxo-3',4'-dihydro-1H,1'H-spiro[pyrrolidine-3,2'-quinazoline]-1-carboxamide (IC50: 0.119 mM, isozyme IMPDH II) [Birch 2005]; tert-butyl 7'-methoxy-3'-methyl-6'-(1,3-oxazol-5-yl)-4'-oxo-3',4'-dihydro-1H,1'H-spiro[pyrrolidine-3,2'-quinazoline]-1-carboxylate (IC50: 104 nM, isozyme IMPDH II) [Birch 2005]; VX-497 [Birch 2005, Buckley 2005, Beevers 2006, Shu 2008]; 7-methoxy-6-(1,3-oxazol-5-yl)-2-thioxo-2,3-dihydroquinazolin-4(1H)-one (IC50: 303 nM) [Buckley 2005]; BMS-337197 [Buckley 2005]; quinazolinedione derivatives (several derivatives, synthesis and inhibitory values, overview) [Buckley 2005]; quinazolinethione derivatives (several derivatives, synthesis and inhibitory values, overview) [Buckley 2005]; VX-148 [Buckley 2005, Beevers 2006, Shu 2008]; 1-phenylsulfonylindol-3-yl boronic acid [Beevers 2006]; 2-methyl-3-(pyrid-4-yl)indole (IC50: 343 nM) [Beevers 2006]; 3-(pyrid-4-yl)indole [Beevers 2006]; 3-carbamoylindole [Beevers 2006]; 3-cyanoindole (inhibits isozyme IMPDH II at 0.03 mM) [Beevers 2006]; 3-formyl-1-methylindole [Beevers 2006]; 3-formylindole [Beevers 2006]; 3-methoxy-4-(oxazol-5-yl)aniline [Beevers 2006]; 4-pyridylindole (IC50: 0.00115 mM) [Beevers 2006]; BMS-337197 (IC50: 0.0082 mM) [Beevers 2006]; optimization of nitrile containing drugs, such as VX-148, by combining them with an oxazole moiety which is very reactive in inhibition, overview [Beevers 2006]; Mycophenolic acid (potent, uncompetitive, reversible, inhibits both isozymes, prodrug is mycophenolate mofetil) [Beevers 2006]; (2-[acetyl[(2E)-4-(4-hydroxy-6-methoxy-7-methyl-3-oxo-1,3-dihydro-2-benzofuran-5-yl)-2-methylbut-2-en-1-yl]amino]ethyl)phosphonic acid (isozyme IMPDH II IC50: 785 nM) [Watkins 2006]; (2-[formyl[(2E)-4-(4-hydroxy-6-methoxy-7-methyl-3-oxo-1,3-dihydro-2-benzofuran-5-yl)-2-methylbut-2-en-1-yl]amino]ethyl)phosphonic acid (isozyme IMPDH II IC50: 749 nM) [Watkins 2006]; (2-[[(2E)-4-(4-hydroxy-6-methoxy-7-methyl-3-oxo-1,3-dihydro-2-benzofuran-5-yl)-2-methylbut-2-en-1-yl](methyl)amino]ethyl)phosphonic acid (isozyme IMPDH II IC50: above 0.001 mM) [Watkins 2006]
Inhibitors (-) in Homo sapiens: (2-[[(2E)-4-(4-hydroxy-6-methoxy-7-methyl-3-oxo-1,3-dihydro-2-benzofuran-5-yl)-2-methylbut-2-en-1-yl](methylsulfonyl)amino]ethyl)phosphonic acid (isozyme IMPDH II IC50: 498 nM) [Watkins 2006]; (2-[[(2E)-4-(4-hydroxy-6-methoxy-7-methyl-3-oxo-1,3-dihydro-2-benzofuran-5-yl)-2-methylbut-2-en-1-yl](sulfamoyl)amino]ethyl)phosphonic acid (isozyme IMPDH II IC50: 93 nM) [Watkins 2006]; (2-[[(2E)-4-(4-hydroxy-6-methoxy-7-methyl-3-oxo-1,3-dihydro-2-benzofuran-5-yl)-2-methylbut-2-en-1-yl]amino]ethyl)phosphonic acid (isozyme IMPDH II IC50: 499 nM) [Watkins 2006]; (2-[[(2E)-4-(6-ethyl-4-hydroxy-7-methyl-3-oxo-1,3-dihydro-2-benzofuran-5-yl)-2-methylbut-2-en-1-yl](methyl)amino]ethyl)phosphonic acid (isozyme IMPDH II IC50: 132 nM) [Watkins 2006]; (2-[[(2E)-4-(6-ethyl-4-hydroxy-7-methyl-3-oxo-1,3-dihydro-2-benzofuran-5-yl)-2-methylbut-2-en-1-yl](methylsulfonyl)amino]ethyl)phosphonic acid (isozyme IMPDH II IC50: 68 nM) [Watkins 2006]; (2-[[(2E)-4-(6-ethyl-4-hydroxy-7-methyl-3-oxo-1,3-dihydro-2-benzofuran-5-yl)-2-methylbut-2-en-1-yl](sulfamoyl)amino]ethyl)phosphonic acid (isozyme IMPDH II IC50: 24 nM) [Watkins 2006]; (2-[[(2E)-4-(6-ethyl-4-hydroxy-7-methyl-3-oxo-1,3-dihydro-2-benzofuran-5-yl)-2-methylbut-2-en-1-yl]amino]ethyl)phosphonic acid (isozyme IMPDH II IC50: 13 nM) [Watkins 2006]; ([[(2E)-4-(4-hydroxy-6-methoxy-7-methyl-3-oxo-1,3-dihydro-2-benzofuran-5-yl)-2-methylbut-2-en-1-yl]oxy]methyl)phosphonic acid (isozyme IMPDH II IC50: 246 nM) [Watkins 2006]; ([[(2E)-4-(6-ethyl-4-hydroxy-7-methyl-3-oxo-1,3-dihydro-2-benzofuran-5-yl)-2-methylbut-2-en-1-yl]oxy]methyl)phosphonic acid (isozyme IMPDH II IC50: 23 nM) [Watkins 2006]; 7-hydroxy-5-methoxy-4-methyl-6-(3-methylbut-2-en-1-yl)-2-benzofuran-1(3H)-one (isozyme IMPDH II IC50: 254 nM) [Watkins 2006]; 7-hydroxy-5-methoxy-6-[(2E)-4-methoxy-3-methylbut-2-en-1-yl]-4-methyl-2-benzofuran-1(3H)-one (isozyme IMPDH II IC50: 273 nM) [Watkins 2006]; dimethyl (2-[[(2E)-4-(4-hydroxy-6-methoxy-7-methyl-3-oxo-1,3-dihydro-2-benzofuran-5-yl)-2-methylbut-2-en-1-yl]amino]ethyl)phosphonate (isozyme IMPDH II IC50: above 0.001 mM) [Watkins 2006]; dimethyl [(2E)-4-(4-hydroxy-6-methoxy-7-methyl-3-oxo-1,3-dihydro-2-benzofuran-5-yl)-2-methylbut-2-en-1-yl]phosphonate (isozyme IMPDH II IC50: 289 nM) [Watkins 2006]; synthesis, inhibitory potency, and structure-activity relationship of enzyme with phosphonic acid-containing analogues of mycophenolic acid inhibitors, IC50 values, overview [Watkins 2006]; Mycophenolic acid (isozyme IMPDH II IC50: 11 nM, potent, uncompetitive inhibition, immunosuppressive drug, prodrug is mycophenolate mofetil) [Watkins 2006]
Inhibitors (-) in Homo sapiens: [(1E,3E)-5-(4-hydroxy-6-methoxy-7-methyl-3-oxo-1,3-dihydro-2-benzofuran-5-yl)-3-methylpenta-1,3-dien-1-yl]phosphonic acid (isozyme IMPDH II IC50: 506 nM) [Watkins 2006]; [(2E)-4-(4-hydroxy-6-methoxy-7-methyl-3-oxo-1,3-dihydro-2-benzofuran-5-yl)-2-methylbut-2-en-1-yl]phosphonic acid (isozyme IMPDH II IC50: 168 nM) [Watkins 2006]; [(2E)-4-(4-hydroxy-6-methoxy-7-methyl-3-oxo-1,3-dihydro-2-benzofuran-5-yl)-2-methylbut-2-en-1-yl]phosphoramidic acid (isozyme IMPDH II IC50: above 0.001 mM) [Watkins 2006]; [(3E)-5-(4-hydroxy-6-methoxy-7-methyl-3-oxo-1,3-dihydro-2-benzofuran-5-yl)-3-methylpent-3-en-1-yl]phosphonic acid (isozyme IMPDH II IC50: 96 nM) [Watkins 2006]; [(3E)-5-(6-ethyl-4-hydroxy-7-methyl-3-oxo-1,3-dihydro-2-benzofuran-5-yl)-3-methylpent-3-en-1-yl]phosphonic acid (isozyme IMPDH II IC50: 20 nM) [Watkins 2006]; [(4E)-6-(4-hydroxy-6-methoxy-7-methyl-3-oxo-1,3-dihydro-2-benzofuran-5-yl)-4-methylhex-4-en-1-yl]phosphonic acid (isozyme IMPDH II IC50: 86 nM) [Watkins 2006]; Mycophenolic acid (enzyme inhibition by mycophenolic acid impairs maturation and function of dendritic cells) [Dubsky 2006]; beta-methylene thiazole 4-carboxamide adenine dinucleotide i.e. beta-Me-TAD or CH2-TAD [Hedstrom 2006]; the enzyme is resistant to mizoribine 5'-phosphate due to its open dehydrogenase conformation in opposite to the bacterial enzyme which has a closed hydrolase conformation [Hedstrom 2006]; Mycophenolic acid traps the reaction intermediate E-XMP, the human enzyme is sensitive to the inhibitor due to its open dehydrogenase conformation [Hedstrom 2006]; ribavirin 5'-phosphate [Hedstrom 2006]; Mycophenolic acid (uncompetitive inhibition, the interaction with the enzyme, inducing striking conformational changes and aggregation, is regulated by GTP, GTP reverses the enzyme aggregation by inhibitor mycophenolic acid, the inhibitor is part of an immunosuppressive drug) [Ji 2006]; Mycophenolic acid (IC50: 99.2 nM with umbilical vein endothelial cells, 128 nM with Jurkat cells, inhibits the enzyme in vivo and in vitro, mycophenolic acid inhibits tumor-associated angiogenesis and is used as clinical drug in immunosuppression) [Chong 2006]; C2-mycophenolic adenine dinucleotide (methylenephosphophosphonate analogue of mycophenolic adenine dinucleotide) [Rejman 2006]; C4-mycophenolic adenine dinucleotide (methylenephosphophosphonate analogue of mycophenolic adenine dinucleotide) [Rejman 2006]; mizoribine [Rejman 2006, Hedstrom 2009, Cholewinski 2015]
Inhibitors (-) in Homo sapiens: inhibitor development and synthesis, overview [Rejman 2006]; mycophenolic adenine dinucleotide [Rejman 2006]; P1-(7-hydroxy-6-(ethyl-2-yl)-5-methoxy-4-methylphthalan-1-one)methylenephospho-P2-(adenosin-5'-yl)phosphonate [Rejman 2006]; P1-(adenosine-5'-yl)methylenephospho-P2-(7-hydroxy-6-(ethyl-2-yl)-5-methoxy-4-methylphthalan-1-one)phosphonate [Rejman 2006]; ribavirin [Rejman 2006, Hedstrom 2009, Calise 2016]; benzamide riboside [Penuelas 2005]; inhibition of the enzyme in K562 cells sensitizes the before resistant cells to methotrexate [Penuelas 2005]; Mycophenolic acid (exerts immunosuppression through inhibition of the enzyme in lymphocytes, inhibitory potency in vivo, overview, prodrug is mycophenolate mofetil) [Vethe 2006]; retinal isoforms do not bind significant fractions of a random pool of oligonucleotides [Xu 2008]; NAD+ (at high concentration, inhibition of canonical isoform. No inhibition of retinal-specific isoforms) [Xu 2008]; 9-(5-deoxy-5-([(([2-(4-hydroxy-6-methoxy-7-methyl-3-oxo-1,3-dihydro-2-benzofuran-5-yl)ethoxy]sulfonyl)methyl)sulfonyl]amino)-b-L-ribofuranosyl)-2-ethyl-9H-purin-6-amine [Chen 2008]; 9-(5-deoxy-5-([(([2-(4-hydroxy-6-methoxy-7-methyl-3-oxo-1,3-dihydro-2-benzofuran-5-yl)ethoxy]sulfonyl)methyl)sulfonyl]amino)-b-L-ribofuranosyl)-2-ethynyl-9H-purin-6-amine [Chen 2008]; 9-(5-deoxy-5-([(([2-(4-hydroxy-6-methoxy-7-methyl-3-oxo-1,3-dihydro-2-benzofuran-5-yl)ethoxy]sulfonyl)methyl)sulfonyl]amino)-b-L-ribofuranosyl)-2-phenyl-9H-purin-6-amine [Chen 2008]; 9-(5-deoxy-5-([(([2-(4-hydroxy-6-methoxy-7-methyl-3-oxo-1,3-dihydro-2-benzofuran-5-yl)ethoxy]sulfonyl)methyl)sulfonyl]amino)-b-L-ribofuranosyl)-9H-purin-6-amine [Chen 2008]; P1-[7-hydroxy-6-(hydroxyethyl)-5-methoxy-4-methylphthtalan-1-one-2-yl]-P2-(2-ethyladenosin-5'-yl)methylenebis(phosphonate) [Chen 2008, Chen 2007a]; P1-[7-hydroxy-6-(hydroxyethyl)-5-methoxy-4-methylphthtalan-1-one-2-yl]-P2-(2-phenyladenosin-5'-yl)methylenebis(phosphonate) [Chen 2008]; P1-[7-hydroxy-6-(hydroxyethyl)-5-methoxy-4-methylphthtalan-1-one-2-yl]-P2-(adenosin-5'-yl)methylenebis(phosphonate) [Chen 2008]; P1-(tiazofurin-5'-yl)-P2-(2-aminoadenosin-5'-yl) diphosphate (comparison with inhibition of alcohol dehydrogenase, malate dehydrogenase, lactate dehydrogenase and K562 cell proliferation) [Chen 2007a]; P1-(tiazofurin-5'-yl)-P2-(2-ethyladenosin-5'-yl) diphosphate (comparison with inhibition of alcohol dehydrogenase, malate dehydrogenase, lactate dehydrogenase and K562 cell proliferation) [Chen 2007a]
Inhibitors (-) in Homo sapiens: P1-(tiazofurin-5'-yl)-P2-(2-ethynyladenosin-5'-yl) diphosphate (comparison with inhibition of alcohol dehydrogenase, malate dehydrogenase, lactate dehydrogenase and K562 cell proliferation) [Chen 2007a]; P1-(tiazofurin-5'-yl)-P2-(2-iodoadenosin-5'-yl) diphosphate (comparison with inhibition of alcohol dehydrogenase, malate dehydrogenase, lactate dehydrogenase and K562 cell proliferation) [Chen 2007a]; P1-(tiazofurin-5'-yl)-P2-(2-phenyladenosin-5'-yl) diphosphate (comparison with inhibition of alcohol dehydrogenase, malate dehydrogenase, lactate dehydrogenase and K562 cell proliferation) [Chen 2007a]; P1-(tiazofurin-5'-yl)-P2-(adenosin-5'-yl) diphosphate (comparison with inhibition of alcohol dehydrogenase, malate dehydrogenase, lactate dehydrogenase and K562 cell proliferation) [Chen 2007a]; (5E)-N-hydroxy-7-(4-hydroxy-6-methoxy-7-methyl-3-oxo-1,3-dihydro-2-benzofuran-5-yl)-5-methylhept-5-enamide (comparison with inhibition of histone deacetylase and K562 cell proliferation) [Chen 2007b]; Mycophenolic acid (comparison with inhibition of histone deacetylase and K562 cell proliferation) [Chen 2007b]; mycophenolic hydroxamic acid (comparison with inhibition of histone deacetylase and K562 cell proliferation) [Chen 2007b]; N-hydroxy-N'-[3-methoxy-4-(1,3-oxazol-2-yl)phenyl]octanediamide (comparison with inhibition of histone deacetylase and K562 cell proliferation) [Chen 2007b]; 6-thioguanosine (expression of isoform IMPDH2 increases modestly in response to 6-thioguanosine exposure. However, the basal enzyme activity decreases when the cells are exposed to a proliferation-blocking 6-thioguanosine concentration) [Vethe 2007]; Mycophenolic acid (biphasic concentration-dependent influence on inosine 5'-phosphate dehydrogenase basal activity. At concentrations around or below IC50 value, mycophenolic acid increases the basal enzymic activity, associated with elevated expression of isoform IMPDH2. Despite increased expression, the basal enzyme activity decreases following exposure to high mycophenolic acid concentrations) [Vethe 2007]; 6-chloroinosine 5'-phosphate [Pimkin 2009a, Hedstrom 2009]; C2-mycophenolic adenine dinucleotide [Pimkin 2009a]; imidazo[4,5-e][1,4]diazapine [Pimkin 2009a]; mizoribine monophosphate [Pimkin 2009a]; P1-(thiazofurin-5'-yl)-P2-(adenosyl-5'-yl)-alpha,beta-methylene diphosphate [Pimkin 2009a]; ribavirin monophosphate [Pimkin 2009a, Shu 2008]; selenazole adenine dinucleotide [Pimkin 2009a]; (2E)-3-furan-2-yl-N-[3-methoxy-4-(1,3-oxazol-5-yl)phenyl]prop-2-enamide [Hedstrom 2009]
Inhibitors (-) in Homo sapiens: 1,4-dimethyl-6-nitro-2H-cyclopenta[d]pyridazine [Hedstrom 2009]; 1-(benzyloxy)-3-(3-pyridin-4-yl-1H-indol-6-yl)urea [Hedstrom 2009]; 1-methyl-6-[(5-phenyl-1,3-oxazol-2-yl)amino]-1H-indole-3-carbonitrile [Hedstrom 2009]; 2-(1-benzothiophen-3-yl)-6-methoxy-5-(1,3-oxazol-5-yl)-1H-indole-3-carbaldehyde [Hedstrom 2009]; 2-[methyl[2-(2-[[3-(1,3-oxazol-5-yl)-1H-indol-6-yl]amino]-1,3-oxazol-5-yl)phenyl]amino]-2-oxoethyl acetate [Hedstrom 2009]; 2264A (inhibits lymphocyte proliferation; inhibits lymphocyte proliferation) [Hedstrom 2009]; 2264B (inhibits lymphocyte proliferation; inhibits lymphocyte proliferation) [Hedstrom 2009]; 3-hydrogenkwadaphnin [Hedstrom 2009]; 4-[[3-methoxy-4-(1,3-oxazol-5-yl)phenyl]amino]-6-phenyl-1,3,5-triazin-2-ol [Hedstrom 2009]; 5-bromoisoquinolin-6-amine [Hedstrom 2009]; 5-chloro-1,4-dimethyl-2H-cyclopenta[d]pyridazine-6-carbonitrile [Hedstrom 2009]; 7-methoxy-2-(3-methylphenyl)-6-(1,3-oxazol-5-yl)quinolin-4(1H)-one [Hedstrom 2009]; 7-methoxy-6-(1,3-oxazol-5-yl)-3-(2-pyridin-4-ylethyl)-2-thioxo-2,3-dihydroquinazolin-4(1H)-one [Hedstrom 2009]; ADP [Hedstrom 2009]; AVN944 (induces caspase-independent apoptosis in multiple myeloma cell lines and displays antiproliferative activity against both androgen-dependent and androgen-independent prostate cancer cell lines; induces caspase-independent apoptosis in multiple myeloma cell lines and displays antiproliferative activity against both androgen-dependent and androgen-independent prostate cancer cell lines) [Hedstrom 2009]; benzamide riboside (displays skeletal muscle toxicity in preclinical trials, which limits its utility; displays skeletal muscle toxicity in preclinical trials, which limits its utility) [Hedstrom 2009]; beta-difluoromethylene-tiazofurin [Hedstrom 2009]; beta-methylene-tiazofurin [Hedstrom 2009]; blastadin 11 [Hedstrom 2009]; EICARMP [Hedstrom 2009]; eicosadienoic acid (competitive inhibitor versus IMPDH; competitive inhibitor versus IMPDH) [Hedstrom 2009]; ethyl 9-oxo-9,10-dihydroacridine-1-carboxylate [Hedstrom 2009]; FFAD [Hedstrom 2009]; halicyclamine A [Hedstrom 2009]; helenalin [Hedstrom 2009]; imidazo[4,5-e][1,4]diazapine (fat base nucleotide, inosine 5'-phosphate but not NAD+ protects against inhibition; fat base nucleotide, inosine 5'-phosphate but not NAD+ protects against inhibition) [Hedstrom 2009]; linoleic acid [Hedstrom 2009]; merimepodib (has immunosuppressive activity; has immunosuppressive activity) [Hedstrom 2009]; IMPDH2 interacts with protein kinase B/Akt via its plekstrin homology domain, the resulting phosphorylation reduces activity [Hedstrom 2009]
Inhibitors (-) in Homo sapiens: N-(5-phenyl-1,3-oxazol-2-yl)isoquinolin-6-amine [Hedstrom 2009]; N-[1-[6-(4-ethylpiperazin-1-yl)pyridin-3-yl]-1-methylethyl]-2-fluoro-9-oxo-9,10-dihydroacridine-3-carboxamide [Hedstrom 2009]; N-[2-(2-[[3-methoxy-4-(1,3-oxazol-5-yl)phenyl]amino]-1,3-oxazol-5-yl)phenyl]-N-methyl-2-morpholin-4-ylacetamide [Hedstrom 2009]; N-[2-(hydroxymethyl)cyclopentyl]-N'-[3-methoxy-4-(1,3-oxazol-5-yl)phenyl]propanediamide [Hedstrom 2009]; pellynic acid [Hedstrom 2009]; phenyl N'-cyano-N-(3-[cyano[3-methoxy-4-(1,3-oxazol-5-yl)phenyl]carbamimidamido]benzyl)imidocarbamate [Hedstrom 2009]; Selenazofurin [Hedstrom 2009, Shu 2008]; SFAD [Hedstrom 2009]; tert-butyl methyl (1S,4S)-7'-methoxy-3'-methyl-6'-(1,3-oxazol-5-yl)-4'-oxo-3',4'-dihydro-1'H-spiro[cyclopentane-1,2'-quinazoline]-3,4-dicarboxylate [Hedstrom 2009]; TFAD [Hedstrom 2009]; VX-148 (has immunosuppressive activity; has immunosuppressive activity) [Hedstrom 2009]; mycophenolic acid-phenyl-glucuronide has no effect [Gensburger 2009]; Mycophenolic acid (uncompetitive inhibition) [Gensburger 2009]; mycophenolic acid-acyl-glucuronide (uncompetitive inhibition, is a weaker inhibitor of IMPDH II than mycophenolic acid. When coincubated with mycophenolic acid, mycophenolic acid-acyl-glucuronide activity is negligible at pharmacological concentrations) [Gensburger 2009]; Mycophenolic acid (IMPDH activity in erythrocytes is inhibited at the peak plasma concentration of mycophenolic acid in initial kidney transplant recipients. Reduction does not coincide with the peak of the plasma concentration of phenolic and acyl glucuronides of mycophenolic acid) [Mino 2009]; involvement of three conserved water molecules (W(L), W(M), and W(C)) in the recognition of catalytic residues (R 322, D 364, and N 303) to inhibitor [Bairagya 2009]; benzamide riboside (inhibitory activity is higher than tiazofurin and lower than selenazofurin; inhibitory activity is higher than tiazofurin and lower than selenazofurin) [Shu 2008]; Mycophenolic acid (is a uncompetitive inhibitor of IMPDH with respect to both inosine 5'-phosphate and NAD+, inhibits IMPDH by trapping the covalent intermediate. It it is easily converted to mycophenolic acid-7-O-glucuronide, which limits the inhibitory efficacy and higher doses are therefore needed in order to maintain appropriate therapeutic levels; is a uncompetitive inhibitor of IMPDH with respect to both inosine 5'-phosphate and NAD+, inhibits IMPDH by trapping the covalent intermediate. It it is easily converted to mycophenolic acid-7-O-glucuronide, which limits the inhibitory efficacy and higher doses are therefore needed in order to maintain appropriate therapeutic levels) [Shu 2008]

Enzyme: EC 1.1.1.205: IMP dehydrogenase.

References:
[Iwanowicz 2003] Iwanowicz, E.J.; Watterson, S.H.; Guo, J.; Pitts, W.J.; Dhar, T.G.M.; Shen, Z.; Chen, P.; Gu, H.H.; Fleener, C.A.; Rouleau, K.A.; Cheney, D.L.; Townsend, R.M.; Hollenbaugh, D.M. Inhibitors of inosine monophosphate dehydrogenase: SARs about the N-[3-methoxy-4-(5-oxazolyl)phenyl] moiety (2003), Bioorg. Med. Chem. Lett., 13, 2059-2063.
[Dhar 2003] Dhar, T.G.M.; Shen, Z.; Gu, H.H.; Chen, P.; Norris, D.; Watterson, S.H.; Ballentine, S.K.; Fleener, C.A.; Rouleau, K.A.; Barrish, J.C.; Townsend, R.; Hollenbaugh, D.L.; Iwanowicz, E.J. 3-Cyanoindole-based inhibitors of inosine monophosphate dehydrogenase: synthesis and initial structureactivity relationships (2003), Bioorg. Med. Chem. Lett., 13, 3557-3560.
[Watterson 2003] Watterson,S.H.; Carlsen, M.; Dhar, T.G.M.; Shen, Z.; Pitts, W.J.; Guo, J.; Gu, H.H.; Norris, D.; Chorba, J.; Chen, P.; Cheney, D.; Witmer, M.; Fleener, C.A.; Rouleau, K.; Townsend, R.; Hollenbaugh D.L.; Iwanowicz, E.J. Novel inhibitors of IMPDH: a highly potent and selective quinolone-based series (2003), Bioorg. Med. Chem. Lett., 13, 543-546.
[Birch 2005] Birch, H.L.; Buckley, G.M.; Davies, N.; Dyke, H.J.; Frost, E.J.; Gilbert, P.J.; Hannah, D.R.; Haughan, A.F.; Madigan, M.J.; Morgan, T.; Pitt, W.R.; Ratcliffe, A.J.; Ray, N.C.; Richard, M.D.; Sharpe, A.; Taylor, A.J.; Whitworth, J.M.; Williams, S.C. Novel 7-methoxy-6-oxazol-5-yl-2,3-dihydro-1H-quinazolin-4-ones as IMPDH inhibitors (2005), Bioorg. Med. Chem. Lett., 15, 5335-5339.
[Buckley 2005] Buckley, G.M.; Davies, N.; Dyke, H.J.; Gilbert, P.J.; Hannah, D.R.; Haughan, A.F.; Hunt, C.A.; Pitt, W.R.; Profit, R.H.; Ray, N.C.; Richard, M.D.; Sharpe, A.; Taylor, A.J.; Whitworth, J.M.; Williams, S.C. Quinazolinethiones and quinazolinediones, novel inhibitors of inosine monophosphate dehydrogenase: synthesis and initial structure-activity relationships (2005), Bioorg. Med. Chem. Lett., 15, 751-754.
[Beevers 2006] Beevers, R.E.; Buckley, G.M.; Davies, N.; Fraser, J.L.; Galvin, F.C.; Hannah, D.R.; Haughan, A.F.; Jenkins, K.; Mack, S.R.; Pitt, W.R.; Ratcliffe, A.J.; Richard, M.D.; Sabin, V.; Sharpe, A.; Williams, S.C. Low molecular weight indole fragments as IMPDH inhibitors (2006), Bioorg. Med. Chem. Lett., 16, 2535-2538.
[Watkins 2006] Watkins, W.J.; Chen, J.M.; Cho, A.; Chong, L.; Collins, N.; Fardis, M.; Huang, W.; Hung, M.; Kirschberg, T.; Lee, W.A.; Liu, X.; Thomas, W.; Xu, J.; Zeynalzadegan, A.; Zhang, J. Phosphonic acid-containing analogues of mycophenolic acid as inhibitors of IMPDH (2006), Bioorg. Med. Chem. Lett., 16, 3479-3483.
[Dubsky 2006] Dubsky, P.C.; Friedl, J.; Stift, A.; Bachleitner-Hofmann, T.; Jakesz, R.; Gnant, M.F.; Weigel, G. Inosine 5-monophosphate dehydrogenase inhibition by mycophenolic acid impairs maturation and function of dendritic cells (2006), Clin. Chim. Acta, 364, 139-147.
[Hedstrom 2006] Hedstrom, L.; Gan, L. IMP dehydrogenase: structural schizophrenia and an unusual base (2006), Curr. Opin. Chem. Biol., 10, 520-525.
[Ji 2006] Ji, Y.; Gu, J.; Makhov, A.M.; Griffith, J.D.; Mitchell, B.S. Regulation of the interaction of inosine monophosphate dehydrogenase with mycophenolic acid by GTP (2006), J. Biol. Chem., 281, 206-212.
[Chong 2006] Chong, C.R.; Qian, D.Z.; Pan, F.; Wei, Y.; Pili, R.; Sullivan, D.J.; Liu, J.O. Identification of type 1 inosine monophosphate dehydrogenase as an antiangiogenic drug target (2006), J. Med. Chem., 49, 2677-2680.
[Rejman 2006] Rejman, D.; Olesiak, M.; Chen, L.; Patterson, S.E.; Wilson, D.; Jayaram, H.N.; Hedstrom, L.; Pankiewicz, K.W. Novel methylenephosphophosphonate analogues of mycophenolic adenine dinucleotide. Inhibition of inosine monophosphate dehydrogenase (2006), J. Med. Chem., 49, 5018-5022.
[Penuelas 2005] Penuelas, S.; Noe, V.; Morales, R.; Ciudad, C.J. Sensitization of human erythroleukemia K562 cells resistant to methotrexate by inhibiting IMPDH (2005), Med. Sci. Monit., 11, BR6-BR12.
[Vethe 2006] Vethe, N.T.; Mandla, R.; Line, P.D.; Midtvedt, K.; Hartmann, A.; Bergan, S. Inosine monophosphate dehydrogenase activity in renal allograft recipients during mycophenolate treatment (2006), Scand. J. Clin. Lab. Invest., 66, 31-44.
[Xu 2008] Xu, D.; Cobb, G.; Spellicy, C.J.; Bowne, S.J.; Daiger, S.P.; Hedstrom, L. Retinal isoforms of inosine 5-monophosphate dehydrogenase type 1 are poor nucleic acid binding proteins (2008), Arch. Biochem. Biophys., 472, 100-104.
[Chen 2008] Chen, L.; Petrelli, R.; Olesiak, M.; Wilson, D.J.; Labello, N.P.; Pankiewicz, K.W. Bis(sulfonamide) isosters of mycophenolic adenine dinucleotide analogues: Inhibition of inosine monophosphate dehydrogenase (2008), Bioorg. Med. Chem., 16, 7462-7469.
[Chen 2007a] Chen, L.; Gao, G.; Felczak, K.; Bonnac, L.; Patterson, S.E.; Wilson, D.; Bennett, E.M.; Jayaram, H.N.; Hedstrom, L.; Pankiewicz, K.W. Probing binding requirements of type I and type II isoforms of inosine monophosphate dehydrogenase with adenine-modified nicotinamide adenine dinucleotide analogues (2007), J. Med. Chem., 50, 5743-5751.
[Chen 2007b] Chen, L.; Wilson, D.; Jayaram, H.N.; Pankiewicz, K.W. Dual inhibitors of inosine monophosphate dehydrogenase and histone deacetylases for cancer treatment (2007), J. Med. Chem., 50, 6685-6691.
[Vethe 2007] Vethe, N.T.; Bremer, S.; Bergan, S. IMP dehydrogenase basal activity in MOLT-4 human leukaemia cells is altered by mycophenolic acid and 6-thioguanosine (2007), Scand. J. Clin. Lab. Invest., 68, 277-285.
[Pimkin 2009a] Pimkin, M.; Markham, G. Inosine 5-monophosphate dehydrogenase (2009), Adv. Enzymol. Relat. Areas Mol. Biol., 76, 1-53.
[Hedstrom 2009] Hedstrom, L. IMP dehydrogenase: Structure, mechanism, and inhibition (2009), Chem. Rev., 109, 2903-2928.
[Gensburger 2009] Gensburger, O.; Picard, N.; Marquet, P. Effect of mycophenolate acyl-glucuronide on human recombinant type 2 inosine monophosphate dehydrogenase (2009), Clin. Chem., 55, 986-993.
[Mino 2009] Mino, Y.; Naito, T.; Otsuka, A.; Ozono, S.; Kagawa, Y.; Kawakami, J. Inosine monophosphate dehydrogenase activity depends on plasma concentrations of mycophenolic acid and its glucuronides in kidney transplant recipients (2009), Clin. Chim. Acta, 409, 56-61.
[Bairagya 2009] Bairagya, H.R.; Mukhopadhyay, B.P.; Sekar, K. An insight to the dynamics of conserved water molecular triad in IMPDH II (human): recognition of cofactor and substrate to catalytic Arg 322 (2009), J. Biomol. Struct. Dyn., 27, 149-158.
[Shu 2008] Shu, Q.; Nair, V. Inosine monophosphate dehydrogenase (IMPDH) as a target in drug discovery (2008), Med. Res. Rev., 28, 219-232.
[Calise 2016] Calise, S.J.; Purich, D.L.; Nguyen, T.; Saleem, D.A.; Krueger, C.; Yin, J.D.; Chan, E.K. Rod and ring formation from IMP dehydrogenase is regulated through the one-carbon metabolic pathway (2016), J. Cell Sci., 129, 3042-3052.
[Cholewinski 2015] Cholewinski, G.; Iwaszkiewicz-Grzes, D.; Prejs, M.; Glowacka, A.; Dzierzbicka, K. Synthesis of the inosine 5'-monophosphate dehydrogenase (IMPDH) inhibitors (2015), J. Enzyme Inhib. Med. Chem., 30, 550-563.